inab (ZFIN:ZDB-GENE-990415-83)
Organism: Danio rerio
Type: Gene Ontology causal activity model

Annotated activities:
- inab acts causally upstream of or within neuron projection morphogenesis [mutant phenotype: PMID 24533123]